allantoin degradation to ureidoglycolate II (ammonia producing) (MetaCyc pathway; reactions matched in BKMS-react)

1. (S)-allantoin + H2O = allantoate
   enzyme: allantoinase (EC 3.5.2.5) [Saccharomyces cerevisiae S288C DAL1; Escherichia coli K-12 allB; Arabidopsis thaliana ALN; Bacillus subtilis subsp. subtilis str. 168 allB]
   note: natural substrates
   ids: KEGG R02425; MetaCyc ALLANTOINASE-RXN; SABIO-RK 2360; BRENDA BR26107
2. (S)-2-ureidoglycine + H2O = (S)-ureidoglycolate + NH3
   enzyme: (S)-ureidoglycine aminohydrolase (EC 3.5.3.26) [Escherichia coli K-12 allE; Arabidopsis thaliana UGLYAH]
   note: natural substrates
   ids: KEGG R05554; MetaCyc URUR-RXN; BRENDA BR50460
3. allantoate + H2O = (S)-ureidoglycine + NH3 + CO2
   enzyme: allantoate deiminase (EC 3.5.3.9) [Escherichia coli K-12 allC; Arabidopsis thaliana AAH; Bacillus subtilis subsp. subtilis str. 168 pucF]
   note: natural substrates
   ids: KEGG R02423; MetaCyc ALLANTOATE-DEIMINASE-RXN; BRENDA BR26110
Gene names in square brackets are Swiss-Prot proteins with that EC number.